# Tricaine mesilate
KEGG drug D08632
Also called: Tricaine methanesulfonate; Finquel (TN); MS 222 [veterinary] (TN)

[Properties]
  Formula: C9H12NO2. CH3SO3
  Exact mass: 261.0671
  Mol weight: 261.30

[Efficacy]
  Anesthetic (local)

[Cross-references]
  CAS: 886-86-2
  PubChem: 96025316
  ChEBI: 131331
  LigandBox: D08632
  NIKKAJI: J237.232K
